Mucin type O-Glycan biosynthesis

10 reactions in ModelSEED biochemistry, ordered through shared intermediates.

1. unnamed reaction (rxn39520): UDP-N-acetyl-D-galactosamine + Protein serine <=> UDP + Tn antigen
2. unnamed reaction (rxn39521): UDP-galactose + Tn antigen <=> UDP + D-Galactosyl-3-(N-acetyl-beta-D-galactosaminyl)-L-serine
3. unnamed reaction (rxn39525): UDP-N-acetylglucosamine + D-Galactosyl-3-(N-acetyl-beta-D-galactosaminyl)-L-serine <=> UDP + (Gal)1(GalNAc)1(GlcNAc)1(Ser/Thr)1
4. unnamed reaction (rxn39522): UDP-N-acetylglucosamine + Tn antigen <=> UDP + (GalNAc)1(GlcNAc)1(Ser/Thr)1
5. unnamed reaction (rxn39528): UDP-N-acetylglucosamine + (GalNAc)1(GlcNAc)1(Ser/Thr)1 <=> UDP + (GalNAc)1(GlcNAc)2(Ser/Thr)1
6. unnamed reaction (rxn39523): UDP-N-acetylglucosamine + Tn antigen <=> UDP + (GalNAc)1(GlcNAc)1(Ser/Thr)1
7. unnamed reaction (rxn39844): UDP-galactose + (GalNAc)1(GlcNAc)1(Ser/Thr)1 <=> UDP + (Gal)1(GalNAc)1(GlcNAc)1(Ser/Thr)1
8. unnamed reaction (rxn39524): CMP-N-acetylneuraminate + Tn antigen <=> CMP + Sialyl-Tn antigen
9. unnamed reaction (rxn39526): CMP-N-acetylneuraminate + D-Galactosyl-3-(N-acetyl-beta-D-galactosaminyl)-L-serine <=> CMP + (Gal)1(GalNAc)1(Neu5Ac)1(Ser/Thr)1
10. unnamed reaction (rxn39527): CMP-N-acetylneuraminate + (Gal)1(GalNAc)1(Neu5Ac)1(Ser/Thr)1 <=> CMP + (Gal)1(GalNAc)1(Neu5Ac)2(Ser/Thr)1